SynGO synapse annotation of Anxa1
GO-CAM causal activity model. Organism: Rattus norvegicus.
Rationale: The synaptic plasma membrane of the rat cerebral cortex was purified using a Percol gradient procedure. (See additional literature.) Western Blot indicated that annexin 1 was present in a 74 kDa form in the fraction.. Experimental description: Paper only specifies rat.

Annotated activities:
1. activity of Anxa1 [PMID 8335093]
   occurs in: synaptic membrane (part of forebrain) [PMID 8335093]

Gene products: Anxa1